MNXR192350: R04092

Reaction: FADH2 + 3 H(+) + 3-dehydrosphingosine = FAD + 3-oxosphinganine
Mass and charge balanced.
Compounds:
- FADH2 (MNXM1105762; chebi:58307), C27H33N9O15P2, charge -2, SMILES CC1=CC2=C(C=C1C)N(C[C@H](O)[C@H](O)[C@H](O)COP(=O)([O-])OP(=O)([O-])OC[C@H]1O[C@@H](N3C=NC4=C3N=CN=C4N)[C@H](O)[C@@H]1O)C1=C(N2)C(=O)NC(=O)N1
- H(+) (MNXM1; mnx:PROTON), H, charge 1, SMILES [H+]
- 3-dehydrosphingosine (MNXM6791; chebi:20096), C18H35NO2, charge 0, SMILES CCCCCCCCCCCCC/C=C/C(=O)[C@@H](N)CO
- FAD (MNXM1364149; chebi:57692), C27H33N9O15P2, charge 0, SMILES CC1=CC2=C(C=C1C)N(C[C@H](O)[C@H](O)[C@H](O)COP(=O)(O)OP(=O)(O)OC[C@H]1O[C@@H](N3C=NC4=C3N=CN=C4N)[C@H](O)[C@@H]1O)C1=NC(=O)NC(=O)C1=N2
- 3-oxosphinganine (MNXM559; chebi:58299), C18H38NO2, charge 1, SMILES CCCCCCCCCCCCCCCC(=O)[C@@H]([NH3+])CO

The same reaction in each source database:
- KEGG R04092: 3-Dehydrosphinganine + FAD <=> 3-Ketosphingosine + FADH2
- ModelSEED rxn02863 (R04092): FAD + 3-Dehydrosphinganine = FADH2 + 3-Ketosphingosine
